Pathway figure: Proposed pathway for the biosynthesis of the 4-ethylidene-tetrahydropyrrole-2-carboxylic acid moiety in tomaymycin, which is the suggested substrate for the NRPS enzymes catalyzing diazepine ring formation
Paper: Cloning and Characterization of the Biosynthetic Gene Cluster for Tomaymycin, an SJG-136 Monomeric Analog  . Wei Li, et al. Appl Environ Microbiol. 2009 May;75(9):2958-2963. PMC2681672, FIG. 3

Caption: (A) Proposed pathway for the biosynthesis of the 4-ethylidene-tetrahydropyrrole-2-carboxylic acid moiety in tomaymycin, which is the suggested substrate for the NRPS enzymes catalyzing diazepine ring formation. The branching points for the anthramycin, sibiromycin, and lincomycin A biosyntheses are indicated. (B) Proposed pathway for the biosynthesis of the 4-hydroxy-5-methoxyanthranilic acid moiety in tomaymycin, which is the suggested substrate for the NRPS enzymes catalyzing diazepine ring formation.
